Pathway figure: Complications and management of coagulation disorders in leukemia patients.
Paper: Complications and management of coagulation disorders in leukemia patients. Deepesh Lad, et al. Blood Lymphat Cancer. 2017;7:61-72. PMC6467343, Figure 1
Candidate Homo sapiens genes, from OCR of the figure and alias matching: TFPI, PLG, CS, FDPS

Caption: Balance between procoagulant and anticoagulant forces in ALL and interactions among host, disease, and treatment related factors.Notes: *Effect of lymphoid blasts; $effect of l-asparaginase; #effect of steroids, on coagulation parameters; green color is increased effect and red color is decreased effect.Abbreviations: ALL, acute lymphoblastic leukemia; CVC, central venous catheter; TFPI, tissue-factor pathway inhibitor; vWF, von Willebrand factor; AT, antithrombin; TM, thrombomodulin; FDPs, fibrin-degradation products.
